Organism: Homo sapiens

Ligands in cell-cell communication lists:
RTN4 (Reticulon-4): listed by Baccin 2019 (via LIANA), CellTalkDB, ConnectomeDB2025, EMBRACE (via LIANA), LIANA consensus, LRdb, NicheNet v1, NicheNet v2, OmniPath ligrecextra, Ramilowski 2015, connectomeDB2020, iTALK; plasma membrane ligand; literature supported; stimulation; PMID 15694322
LTA (Lymphotoxin-alpha): listed by OmniPath ligrecextra

Receptor: TNFRSF19
Protein name: Tumor necrosis factor receptor superfamily member 19